rgmb (ZFIN:ZDB-GENE-040527-2)
GO-CAM causal activity model. Organism: Danio rerio.

Other statements:
- rgmb (located in plasma membrane) [sequence similarity: PMID 14985445]